Caption: A hypothetical schematic representation of the effects of the combination of 9‐cis‐retinoic acid (RA) plus ciglitazone (cig) on growth and gene expression in colon cancer cells. When peroxisome proliferator‐activated receptor γ (PPARγ) is activated by ligand binding, it is able to heterodimerise with retinoid X receptor (RXR) and activate target gene expression by binding to the peroxisome proliferator‐responsive element (PPRE) in various genes in normal colonic epithelial cells (A). In colon cancer cells, the Ras/mitogen‐activated protein kinase (MAPK) pathway phosphorylates RXRα, which impairs its function as a heterodimeric partner for PPARγ (B). In the presence of MEK inhibitor PD98059, RXRα can escape phosphorylation by Erk (C). A point‐mutated RXRα T82A/S260A, which mimics the unphosphorylated form of RXRα, can form a heterodimer with PPARγ and thereby activate target gene expression by binding to the PPRE (D). Combined treatment with 9‐cisRA plus cig can activate the transcriptional activity of PPRE and synergistically inhibit the expression of c‐Jun, thus inhibiting the transcriptional activity of AP‐1 and the expression of cyclo‐oxygenase‐2 (COX‐2) in colon cancer cells (E). These combined effects may contribute to growth inhibition in colon cancer cells.
Paper: Synergistic effects of RXRα and PPARγ ligands to inhibit growth in human colon cancer cells—phosphorylated RXRα is a critical target for colon cancer management. Kenji Yamazaki, et al. Gut. 2007 Nov;56(11):1557-1563. PMC2095663, F6
Pathway figure: Synergistic effects of RXRA and PPARG ligands to inhibit growth in human colon cancer cells—phosphorylated RXRA is a critical target for colon cancer management
